BTBD10 (Homo sapiens): relations recorded in Comparative Toxicogenomics Database
Pathway Commons computed the links between genes from records about chemicals. Many just mean that two genes share a chemical or a treatment in the cited papers.

BTBD10 has its expression controlled by PPARA [PMID 19710929].
BTBD10 has its state changed by ABCB1 [PMID 25728017, 28903495]; ALAD [PMID 16341691, 19515364, 20510440, 28903495, 30025905, 30081045]; ALDH2 [PMID 28212632, 28903495]; AQP7 [PMID 11972053, 32406909]; AQP9 [PMID 11972053, 19341753, 32406909]; AS3MT [PMID 28537708, 32406909]; BACH1 [PMID 28903495, 36096218]; CTSL [PMID 23968587, 32406909]; GCLM [PMID 25728017, 28903495]; GSTO1 [PMID 16930657, 32406909]; GSTT1 [PMID 25728017, 28903495]; HECTD4 [PMID 28212632, 28903495]; MT2A [PMID 22005883, 28903495]; MYL2 [PMID 28212632, 28903495]; PNP [PMID 12928150, 19248796, 32406909]; SLC11A2 [PMID 25483413, 28903495]; SLC4A7 [PMID 17687451, 28903495]; SLCO1B1 [PMID 16479312, 32406909]; STIM1 [PMID 24953315, 28903495]; TRPC1 [PMID 24953315, 28903495]; VDR [PMID 19515364, 20692022, 23433214, 28903495].
BTBD10 is affected by (-)-demecolcine [PMID 23649840]; 2,3,7,8-tetrachlorodibenzodioxine [PMID 21570461, 22574217]; 2-methylcholine [PMID 21179406]; FR900359 [PMID 37730182]; N(alpha)-methyl-L-tryptophan [PMID 31054353]; aflatoxin B1 [PMID 20106945, 21641981, 27153756, 33354967]; arsenite(3-) [PMID 32406909]; benzo[a]pyrene [PMID 21632981, 22228805, 27901495, 32234424]; bisphenol A [PMID 29275510]; cisplatin [PMID 27392435]; cyclosporin A [PMID 20106945, 25562108]; dicrotophos [PMID 28302478]; ethyl methanesulfonate [PMID 23649840]; formaldehyde [PMID 23649840]; lead(0) [PMID 28903495]; methyl methanesulfonate [PMID 23649840]; pirinixic acid [PMID 19710929]; sunitinib [PMID 31533062]; theophylline [PMID 16083514]; valproic acid [PMID 17963808, 25979313, 29154799].
BTBD10 is in a complex with G3BP1.